Reaction: 1-hydroxy-2-naphthoate:oxygen 1,2-oxidoreductase (decyclizing)
KEGG reaction R03466

## Equation
1-Hydroxy-2-naphthoate + Oxygen <=> (3E)-4-(2-Carboxyphenyl)-2-oxobut-3-enoate

## Compounds
  Oxygen (C00007, O2)
  (3E)-4-(2-Carboxyphenyl)-2-oxobut-3-enoate (C01275, C11H8O5)
  1-Hydroxy-2-naphthoate (C03203, C11H8O3)

## Substrate-product pairs
  (3E)-4-(2-Carboxyphenyl)-2-oxobut-3-enoate / 1-Hydroxy-2-naphthoate (RC00937)

## Enzymes
  1-hydroxy-2-naphthoate 1,2-dioxygenase (EC 1.13.11.38)
